Quercetin degradation pathway (EAWAG Biocatalysis/Biodegradation Database)

Quercetin is a naturally occurring flavonoid compound found in most plant tissues. It is being studied for apparent benefical effects including cardiovascular protection, anti-cancer activity, anti-ulcer effects, anti-allergy activity, cataract prevention, antiviral activity, and anti-inflammatory effects (Flavonoids in health and disease. Eds C.A. Rice-Evans and L. Packer. New York: Marcel Dekker, 1998). Many of these effects have been attributed to quercetin's antioxidant activity. These apparent effects have lead to the sale of plant-derived quercetin as a natural remedy and nutritional supplement.
The degradation of quercetin is of particular interest since the enzyme quercetin 2,3-dioxygenase is one of the few copper-based dioxygenase enzymes. This enzyme has been structurally characterized (Fusetti et al., 2002).
Organisms known to start this pathway: Aspergillus flavus; Aspergillus niger; Fusarium oxysporum.

Reactions in order from the starting compound:
1. quercetin 2,3-dioxygenase (EC 1.13.11.24): Quercetin (OC1=C(Oc2cc(O)cc(O)c2C1=O)c1ccc(O)c(O)c1) + O2 => 2-Protocatechoylphloroglucinolcarboxylate (Oc1cc(O)c(C([O-])=O)c(OC(=O)c2ccc(O)c(O)c2)c1) + CO + H+; reference: Fusetti F, Schroter KH, Steiner RA, van Noort PI, Pijning T, Rozeboom HJ, Kalk KH, Egmond MR, Dijkstra BW. Structure (2002) 10(2): 259-68.

Text map:
                  Quercetin
              Aspergillus niger
              Fusarium oxysporum
              Aspergillus flavus
                  and others
                      |
                      |
                      | quercetin 2,3-dioxygenase
                      |
                      |
                      v
        2-Protocatechoylphloroglucinol
                carboxylate